LINC00334 (Homo sapiens): relations recorded in Comparative Toxicogenomics Database

LINC00334 is affected by aristolochic acid A [PMID 33212167]; rotenone [PMID 29955902]; silicon dioxide [PMID 25895662].